SBML model, repository sybila/bn-ck-analysis: HH Pathway of Drosophila Signaling Pathways

Publication: PMID 23868318

A limited number of signalling pathways are involved in the specification of cell fate during the development of all animals. Several of these pathways were originally identified in Drosophila. To clarify their roles, and possible cross-talk, we have built a logical model for the nine key signalling pathways recurrently used in metazoan development. In each case, we considered the associated ligands, receptors, signal transducers, modulators, and transcription factors reported in the literature. Implemented using the logical modelling software GINsim, the resulting models qualitatively recapitulate the main characteristics of each pathway, in wild type as well as in various mutant situations (e.g. loss-of-function or gain-of-function). These models constitute pluggable modules that can be used to assemble comprehensive models of complex developmental processes. Moreover, these models of Drosophila pathways could serve as scaffolds for more complicated models of orthologous mammalian pathways. Comprehensive model annotations and GINsim files are provided for each of the nine considered pathways.

Compartments: extracellular; cytosol

Species
- Boi [extracellular]: symbol S_2; fixed. Brother of iHog (BOI) UniProt ID: Q9W4Y6 Gene Name: boi Gene ID: 31229
- iHog [extracellular]: symbol S_4; fixed. Interference Hog (IHOG) UniProt ID: Q9VM64 Gene Name: ihog
- Slmb [extracellular]: symbol S_5; fixed. F-box protein Supernumary limbs (SLMB) UniProt ID: Q9VDE3 Gene Name: slmb Gene ID: 42504
- Pka [extracellular]: symbol S_6; fixed. Protein kinase A UniProt ID: P12370
- Rasp [extracellular]: symbol S_8; fixed. Rasp likely palmitoylates UniProt ID: Q9VZU2 Gene Name: rasp Gene ID: 44098
- Sgg [extracellular]: symbol S_9; fixed. Protein Kinase Shaggy (Sgg) UniProt ID: Q6A4W4 Gene Name: Sgg Gene ID: 31248
- Gprk2 [extracellular]: symbol S_10; fixed. G protein receptor-coupled kinase 2 (GPRK2) UniProt ID: P32866 Gene Name: Gprk2
- Disp [extracellular]: symbol S_11; fixed. Dispatched (Disp) transmembrane protein [fruit fly] UniProt ID: Q9VNJ5 Gene Name: disp
- CK1a [extracellular]: symbol S_13; fixed. Casein kinase I alpha
- Shf [extracellular]: symbol S_14; fixed. Protein Shifted (Shf) UniProt ID: Q9W3W5 Gene Name: shf Gene ID: 31617
- Lipophorin [extracellular]: symbol S_21; fixed. lipid-transferring molecule Lipophorin
- Tow [extracellular]: symbol S_22; fixed. Target of Wingless (TOW) UniProt ID: A8JNM0 Gene Name: tow Gene ID: 38755
- Ttv [extracellular]: symbol S_23; fixed. Tout-velu (TTV), a heparan sulphate copolymerase UniProt ID: Q9V730 Gene Name: ttv
- Targets [cytosol]: symbol S_1; initial 0; levels 0-1. Target nodes from the paper [1]
- Smo [cytosol]: symbol S_3; initial 0; levels 0-1. Smoothened (SMO) UniProt ID: Q29NW6 Gene Name: smo Gene ID: 33196
- Ci_act [cytosol]: symbol S_7; initial 0; levels 0-1. Cubitus Interruptus (CI) activator Info for CI (fruit fly):
- Dlp [cytosol]: symbol S_12; initial 0; levels 0-1. Dally-like proteoglycans (DLP) UniProt ID: Q9GPL5 Gene Name: dlp Gene I
- Hh [cytosol]: symbol S_15; initial 0; levels 0-1. Hedgehog (HH) segment polarity gene UniProt ID: Q02936 Gene Name: hh Gene ID: 42737
- SuFu [cytosol]: symbol S_16; initial 0; levels 0-1. Suppressor of Fused protein UniProt ID: W8C1N7 Gene Name: SUFU Gene ID: 51684
- Fu [cytosol]: symbol S_17; initial 0; levels 0-1. Fused (FU) Segment Polarity Gene UniProt ID: P23647 Gene Name: fu
- Ci_rep [cytosol]: symbol S_18; initial 0; levels 0-1. Cubitus Interruptus (CI) repressor Info for CI (fruit fly): UniProt ID: P19538 Gene Name: ci
- Dally [cytosol]: symbol S_19; initial 0; levels 0-1. Division Abnormally Delayed proteglycans UniProt ID: Q966V5
- Cos [cytosol]: symbol S_20; initial 0; levels 0-1. Kinesin-like protein Costa (COS) UniProt ID: O16844 Gene Name: cos Gene ID: 3
- Ptc [cytosol]: symbol S_24; initial 0; levels 0-1. Patched (ptc) membrane protein UniProt ID: P18502 Gene Name: ptc Gene ID: 35851

Logical rules
- Targets [cytosol]: level 1 if S_7 = 1 and not (S_18 = 1); otherwise 0
   inputs: Ci_act [cytosol] (activates), Ci_rep [cytosol] (inhibits)
   Ci_act activates Targets, while Ci_rep inhibits them [1, 2].
- Smo [cytosol]: level 1 if S_10 = 1 and not (S_24 = 1 and S_22 = 1); otherwise 0
   inputs: Ptc [cytosol] (inhibits), Tow [extracellular] (activates), Gprk2 [extracellular] (activates)
   Gprk2 positively regulates SMO [1, 3]. Tow and Ptc inhibit SMO [1, 2, 4].
- Ci_act [cytosol]: level 1 if not (S_20 = 1 and S_5 = 1 and S_16 = 1 and (S_9 = 1 or S_6 = 1 or S_13 = 1)); otherwise 0
   inputs: Cos [cytosol] (inhibits), Slmb [extracellular] (activates), Sgg [extracellular] (activates), SuFu [cytosol] (activates), Pka [extracellular] (activates), CK1a [extracellular] (activates)
   CK1a, Cos, Pka, Sgg, Slmb, and SuFu in conjunction inhibit Ci_act [1, 2, 3, 4, 5, 6, 7, 8, 9, 10, 11, 12]
- Dlp [cytosol]: level 1 if S_23 = 1; otherwise 0
   inputs: Ttv [extracellular] (activates)
   Ttv positively regulates Dlp [1, 2].
- Hh [cytosol]: level 1 if S_4 = 1 and S_21 = 1 and S_8 = 1 and S_12 = 1 and S_2 = 1 and S_11 = 1 and S_14 = 1 and S_19 = 1; otherwise 0
   inputs: Lipophorin [extracellular] (activates), Rasp [extracellular] (activates), Dlp [cytosol] (activates), iHog [extracellular] (activates), Boi [extracellular] (activates), Disp [extracellular] (activates), Shf [extracellular] (activates), Dally [cytosol] (activates)
   Dlp, Boi, Dally, iHOG, Lipophorin, Rasp, Shf [1, 2, 3, 4, 5, 6, 7, 8, 9, 10, 11] in conjunction activate Hh.
- SuFu [cytosol]: level 1 if not (S_17 = 1); otherwise 0
   inputs: Fu [cytosol] (inhibits)
   Fu inhibits SuFu [1, 2]
- Fu [cytosol]: level 1 if S_3 = 1; otherwise 0
   inputs: Smo [cytosol] (activates)
   Smo positively regulates Fu [1, 2, 3, 4].
- Ci_rep [cytosol]: level 1 if S_13 = 1 and S_20 = 1 and S_5 = 1 and S_9 = 1 and S_6 = 1 and S_16 = 1; otherwise 0
   inputs: Cos [cytosol] (activates), Slmb [extracellular] (activates), Sgg [extracellular] (activates), Pka [extracellular] (activates), SuFu [cytosol] (activates), CK1a [extracellular] (activates)
   CK1a and Cos and Pka and Sgg and Slmb and Sufu work in conjunction to positively regulate Ci_rep [1, 2, 3, 4, 5, 6, 7, 8, 9, 10, 11, 12, 13]
- Dally [cytosol]: level 1 if S_23 = 1; otherwise 0
   inputs: Ttv [extracellular] (activates)
   Ttv positively regulates Dally [1, 2]
- Cos [cytosol]: level 1 if not (S_17 = 1 and S_3 = 1); otherwise 0
   inputs: Smo [cytosol] (activates), Fu [cytosol] (inhibits)
   Fu inhibits Cos [1, 2]. Smo inhibits Cos [1, 3, 4, 5, 6, 7, 8, 9, 10].
- Ptc [cytosol]: level 1 if not (S_15 = 1); otherwise 0
   inputs: Hh [cytosol] (inhibits)
   Hh inhibits ptc [1]